Spectrin beta chain, brain 1 (gene SPTBN1, UniProt Q01082, HMDBP08005, locus 2p21); also called Beta-II spectrin, Fodrin beta chain, Spectrin, non-erythroid beta chain 1

Organism: Homo sapiens
Location: Peripheral membrane protein; Cytoplasmic side; Isoform 2:Cell membrane
General function: Involved in actin binding
Specific function: Fodrin, which seems to be involved in secretion, interacts with calmodulin in a calcium-dependent manner and is thus candidate for the calcium-dependent movement of the cytoskeleton at the membrane
Domains: PH (PF00169), CH (PF00307), Spectrin (PF00435)

Associated metabolites
Calcium (PMID 1537825)

Gene Ontology
Component: organelle part; intracellular organelle part; cytoskeletal part; spectrin
Function: binding; protein binding; structural molecule activity; cytoskeletal protein binding; actin binding; structural constituent of cytoskeleton

References
PMID 15815621, PMID 15489334, PMID 19608861, PMID 18669648, PMID 19690332, PMID 18691976, PMID 19369195, PMID 15302935, PMID 17081983, PMID 17924679, PMID 18187866, PMID 18088087, PMID 19413330, PMID 16083285, PMID 19007248, PMID 1527002, PMID 11665863, PMID 8406479, PMID 10806113, PMID 15262991, PMID 9164454, PMID 9817844